Organism: Saccharomyces cerevisiae S288C
EC: 2.4.1.132; 2.4.1.257

Function:
Mannosylates Man(2)GlcNAc(2)-dolichol diphosphate and Man(1)GlcNAc(2)-dolichol diphosphate to form Man(3)GlcNAc(2)-dolichol diphosphate.

Reactions catalysed:
Mannosyl-(N-acetylglucosaminyl)2-diphosphodolichol + Guanosine diphosphate mannose => (Mannosyl)2-(N-acetylglucosaminyl)2-diphosphodolichol + Guanosine diphosphate + Hydrogen Ion
(Mannosyl)2-(N-acetylglucosaminyl)2-diphosphodolichol + Guanosine diphosphate mannose => Guanosine diphosphate + Hydrogen Ion + (Mannosyl)3-(N-acetylglucosaminyl)2-diphosphodolichol

Enzyme or complex: Alpha-1,3/1,6-mannosyltransferase ALG2 (ALG2, UniProt P43636)